CFI: pathway-derived functional interactions
Reactome functional interaction network. Organism: Homo sapiens.

CFI acts on [catalysis, same complex, shared input] C3, CR1.
CFI is functionally linked, without direction, to [same complex, shared input] C4A, C4B, C4BPA, C4BPB, CD46, CFH.